Type: protein family
Organism: Homo sapiens

Targets:
[this protein family] up-regulates the quantity of 3-phosphonato-D-glycerate(3-) (small molecule) by chemical modification. PMID 16051738
[this protein family] down-regulates the quantity of 3-phosphonato-D-glyceroyl phosphate(4-) (small molecule) by chemical modification. PMID 16051738

Regulator: PKG
Identifier: SIGNOR-PF77
Members: PGK1, PGK2